Vintafolide (USAN/INN)
KEGG drug D10434

Properties
  Formula: C86H109N21O26S2
  Exact mass: 1915.7294
  Mol weight: 1917.04

Efficacy
  Antineoplastic, Folate receptor agonist

Targets
  FOLR

Pathways of the targets
  Endocytosis (hsa04144)

Class
  Antineoplastic
  DG01965  Vinca alkaloid antineoplastic

Classification
  Anatomical Therapeutic Chemical (ATC) classification > L ANTINEOPLASTIC AND IMMUNOMODULATING AGENTS > L01 ANTINEOPLASTIC AGENTS > L01C PLANT ALKALOIDS AND OTHER NATURAL PRODUCTS > L01CA Vinca alkaloids and analogues > L01CA06 Vintafolide
  Drug groups > Antineoplastic > DG01965  Vinca alkaloid antineoplastic
  Target-based classification of drugs > Transporters > Other transporters > Others > FOLR

Comment
  Vinca alkaloid derivative
  ATC code: L01CA06

Cross-references
  CAS: 742092-03-1
  PubChem: 172232527
